Onco-suppressor microRNAs in the inhibition of STAT3 and the malignant behavior of gastric cancer cells
STAT3 Pathway in Gastric Cancer: Signaling, Therapeutic Targeting and Future Prospects. Milad Ashrafizadeh, et al. Biology (Basel). 2020 Jun;9(6):126. PMC7345582, F2

Text mining of the figure suggests these Homo sapiens genes: MIR125A, STAT3, TWIST1, HAS1
